A lipid-related gene of Homo sapiens (LIPID MAPS Proteome Database).

Summary: This gene encodes a G-protein coupled receptor for gastrin and cholecystokinin (CCK), regulatory peptides of the brain and gastrointestinal tract. This protein is a type B gastrin receptor, which has a high affinity for both sulfated and nonsulfated CCK analogs and is found principally in the central nervous system and the gastrointestinal tract. A misspliced transcript variant including an intron has been observed in cells from colorectal and pancreatic tumors. [provided by RefSeq, Jul 2008]
Function: Isoform 2 is constitutively activated and may regulate cancer cell proliferation via a gastrin-independent mechanism.
Function: Receptor for gastrin and cholecystokinin. The CKK-B receptors occur throughout the central nervous system where they modulate anxiety, analgesia, arousal, and neuroleptic activity. This receptor mediates its action by association with G proteins that activate a phosphatidylinositol-calcium second messenger system.
Similarity: Belongs to the G-protein coupled receptor 1 family.
Subcellular Location: Cell membrane; Multi-pass membrane protein.
Tissue Specificity: Isoform 1 is expressed in brain, pancreas, stomach, the colon cancer cell line LoVo and the T-lymphoblastoma Jurkat, but not in heart, placenta, liver, lung, skeletal muscle, kidney or the stomach cancer cell line AGS. Expressed at high levels in the small cell lung cancer cell line NCI-H510, at lower levels in NCI-H345, NCI-H69 and GLC-28 cell lines, not expressed in GLC-19 cell line. Within the stomach, expressed at high levels in the mucosa of the gastric fundus and at low levels in the antrum and duodenum. Isoform 2 is present in pancreatic cancer cells and colorectal cancer cells, but not in normal pancreas or colonic mucosa. Isoform 3 is expressed in brain, pancreas, stomach, the stomach cancer cell line AGS and the colon cancer cell line LoVo. {ECO
KEGG pathways: Calcium signaling pathway; Gastric acid secretion
GO function: 1-phosphatidylinositol-3-kinase regulator activity (TAS); cholecystokinin receptor activity (TAS); gastrin receptor activity (IDA); phosphatidylinositol phospholipase C activity (TAS); type B gastrin/cholecystokinin receptor binding (IDA)
GO process: cell proliferation (TAS); cell surface receptor signaling pathway (NAS); cholecystokinin signaling pathway (TAS); digestion (TAS); digestive tract development (IEA); feeding behavior (TAS); gastric acid secretion (IEA); gland development (IEA); metabolic process (TAS); phospholipase C-activating G-protein coupled receptor signaling pathway (TAS); positive regulation of cell proliferation (IDA); positive regulation of cytosolic calcium ion concentration (IDA); regulation of phosphatidylinositol 3-kinase activity (TAS); sensory perception (TAS)
GO component: integral component of plasma membrane (IC); plasma membrane (TAS)
Domains: Cholecystokinin receptor; G protein-coupled receptor, rhodopsin-like; GPCR, rhodopsin-like, 7TM; Gastrin receptor

Together, these records describe CCKBR, cholecystokinin B receptor (Homo sapiens).